Pathway figure: Therapeutic targets on the interleukin‐1 pathway
Paper: Cumulative Lifetime Burden of Cardiovascular Disease From Early Exposure to Air Pollution. Juyong Brian Kim, et al. J Am Heart Assoc. 2020 Mar 17;9(6):e014944. PMC7335506, Figure 2
Text mining of the figure suggests these Homo sapiens genes: IL1R1, IL1RAP, MYD88, TRAF6, IL1B, IL1R2, AIR

Caption: Potential therapeutic targets on the interleukin‐1 pathway. IL indicates interleukin; IL1RAP, Interleukin‐1 receptor accessory protein; IL‐1R1, Interleukin 1 receptor, type I; IL‐1R2, Interleukin 1 receptor, type II; IRAK 1/2/4, interleukin‐1 receptor‐associated kinase 1, 2, 4; MyD88, Myeloid differentiation primary response 88; NF‐kB, Nuclear Factor kappa‐light‐chain‐enhancer of activated B cells; rh, recombinant human; rhIL‐1RA, recombinant human interleukin‐1 receptor antagonist; sIL‐1R, soluble type 1 interleukin‐1 receptor; and TRAF6, TNF receptor associated factor 6.
